Escherichia coli K-12 MG1655: enzymatic reactions outside pathways, EC 2.8

Source: EcoCyc

Reactions:
- 2 S-adenosyl-L-methionine + a [ribosomal protein uS12] L-aspartate89 + [3Fe-4S] iron-sulfur cluster + a reduced electron acceptor => a [ribosomal protein uS12]-3-methylsulfanyl-L-aspartate89 + S-adenosyl-L-homocysteine + a [3Fe-3S] iron-sulfur cluster + L-methionine + 5'-deoxyadenosine + 2 H+ + an oxidized electron acceptor (EC 2.8.4.4; RXN0-6366)
   enzyme: protein methylthiotransferase, encoded by rimO (b0835); cofactors: [4Fe-4S] iron-sulfur cluster; evidence: experimental, PMID 19736993, 18252828. Note: The precise reaction mechanism and reaction intermediates have not yet been determined [PMID 19736993].
- a reduced thioredoxin + thiosulfate => an oxidized thioredoxin + sulfite + hydrogen sulfide + H+ (EC 2.8.1; RXN0-6385)
   enzyme: thiosulfate sulfurtransferase, encoded by glpE (b3425); Km a reduced thioredoxin 34 µM; evidence: experimental, PMID 10735872. Note: Activity was assayed with thioredoxin 1 [PMID 10735872].
- a 2,3,4-saturated fatty acyl CoA + acetate => a 2,3,4-saturated fatty acid + acetyl-CoA (EC 2.8.3.8; ACECOATRANS-RXN)
   enzyme: acetate CoA-transferase, gene not recorded (protein ACECOATRANS-MONOMER). Note: E. coli is able to utilize various fatty acids for growth through the action of acetate CoA-transferase. The enzyme has not been characterized and its genetics are unknown. [PMID 4884054]
- an [L-cysteine desulfurase]-S-sulfanyl-L-cysteine + a cytosine32 in tRNA + ATP + 2 reduced ferredoxin + H+ => an [L-cysteine desulfurase]-L-cysteine + a 2-thiocytosine32 in tRNA + AMP + diphosphate + 2 oxidized ferredoxin (EC 2.8.1; TRNA-S-TRANSFERASE-RXN)
   enzyme: tRNA cytosine32 2-sulfurtransferase, encoded by ttcA (b1344); activated by L-dithiothreitol, ATP, cysteine desulfurase IscS; evidence: experimental, PMID 24914049
- an S-sulfanyl-[ThiI sulfur-carrier protein] + a uracil in tRNA + ATP + 2 reduced ferredoxin + H+ => a 4-thiouracil in tRNA + a ThiI sulfur-carrier protein + AMP + diphosphate + 2 oxidized ferredoxin (EC 2.8.1.4; RXN-18388)
   enzyme: tRNA uridine 4-sulfurtransferase, encoded by thiI (b0423); cofactors: Mg2+; inhibited by 5-((2-iodoacetamido)ethyl)-1-aminonapthalene sulfate (irreversible); evidence: experimental, PMID 10753862, 357427, 11443125, 15037613, 12510310. Note: The enzyme was first isolated from E. coli B [PMID 5541999].  In the absence of a reductant, ThiI only catalyzes a single turnover [PMID 12510310]. Although the reaction shown above contains a ferredoxin as the reductant, no particular physiological reductant has been identified for the E. coli enzyme.
- formyl-CoA + oxalate <=> formate + oxalyl-CoA (EC 2.8.3.16; RXN0-1382)
   enzyme: formyl-CoA transferase, encoded by frc (b2374); inhibited by oxalate, coenzyme A, acetyl-CoA (uncompetitive); Km formyl-CoA 350 µM, oxalate 510 µM, formyl-CoA 352 µM; evidence: experimental, PMID 18245280. Note: Oxalate at concentrations above 2.5 mM inhibit the activity [PMID 18245280].
- acetyl-CoA + oxalate <=> oxalyl-CoA + acetate (EC 2.8.3.19; RXN0-7075)
   enzyme: acetyl-CoA:oxalate CoA-transferase, encoded by yfdE (b2371); Km oxalate 22000 µM, acetyl-CoA 17 µM; kcat oxalate 15 /s, acetyl-CoA 11 /s; evidence: experimental, PMID 23935849
- an [L-cysteine desulfurase] + L-cysteine => an S-sulfanyl-[L-cysteine desulfurase] + L-alanine (EC 2.8.1.7; RXN-15881)
   enzyme: cysteine desulfurase, encoded by iscS (b2530); evidence: experimental, PMID 8663056
- 3-sulfinoalanine + H2O => H+ + L-alanine + sulfite (EC 2.8.7; RXN0-279)
   enzyme: cysteine sulfinate desulfinase, encoded by csdA (b2810); cofactors: pyridoxal 5'-phosphate; activated by pyruvate; Km 3-sulfinoalanine 240 µM; evidence: experimental, PMID 9278392
- 2 S-adenosyl-L-methionine + N6-dimethylallyladenosine37 in tRNA + [3Fe-4S] iron-sulfur cluster + a reduced electron acceptor => 2-methylthio-N6-dimethylallyladenosine37 in tRNA + S-adenosyl-L-homocysteine + a [3Fe-3S] iron-sulfur cluster + 5'-deoxyadenosine + L-methionine + an oxidized electron acceptor + 2 H+ (EC 2.8.4.3; RXN0-5063)
   enzyme: isopentenyl-adenosine tRNA methylthiolase, encoded by miaB (b0661); evidence: experimental, PMID 10572129, 11882645
- L-cysteine + SufE-L-cysteine => L-alanine + SufE-L-cysteine-Persulfide (EC 2.8.1.7; RXN0-7439)
   enzyme: L-cysteine desulfurase, encoded by sufS (b1680); cofactors: pyridoxal 5'-phosphate; activated by SufE-L-cysteine, sulfur carrier protein SufE; Km 3-sulfinoalanine 39000 µM, L-cysteine 50 µM; kcat L-cysteine 0.201667 /s; evidence: experimental, PMID 10329673, 12941942, 23068614, 29589903
- 2 S-adenosyl-L-methionine + S-sulfanyl-[sulfur-acceptor] + dethiobiotin + 2 reduced [2Fe-2S] ferredoxin => an unsulfurated sulfur acceptor + biotin + 2 5'-deoxyadenosine + 2 L-methionine + 2 oxidized [2Fe-2S] ferredoxin (EC 2.8.1.6; 2.8.1.6-RXN)
   enzyme: biotin synthase, encoded by bioB (b0775); cofactors: [2Fe-2S] iron-sulfur cluster, [4Fe-4S] iron-sulfur cluster; inhibited by L-methionine, S-adenosyl-L-homocysteine, sinefungin, 5'-deoxyadenosine; Km S-adenosyl-L-methionine 10 µM, dethiobiotin 2 µM; kcat dethiobiotin 0.00385833 /s, dethiobiotin 3.83333e-05 /s, dethiobiotin 0.0007 /s; evidence: experimental, PMID 17014080, 19328201, 1369072, 8142361, 18690713, 20961145, 15610037, 19199517, 11686925. Note: While both 5'-deoxyadenosine and L-methionine inhibit the enzyme moderately, a combination of both in equimolar concentrations cooperatively inhibit biotin synthase. The in vivo concentration of 5'-deoxyadenosine is likely sufficiently low that this inhibition is not physiologically relevant [PMID 20961145].
